O,O-dimethyl phosphorodithioate
Oryctolagus cuniculus, Comparative Toxicogenomics Database, MeSH C040339

O,O-dimethyl phosphorodithioate results in decreased activity of protein:
- ACTA1 (PMID 37270087)

Effects on cell and tissue processes:
- O,O-dimethyl phosphorodithioate results in increased negative regulation of actin filament polymerization, in Muscle, Skeletal (PMID 37270087)
